# 50S ribosomal protein L27 (rpmA, b3185, UniProt P0A7L8)

Organism: Escherichia coli K-12 MG1655
General function: translation

## Gene Ontology
Function: cytosolic large ribosomal subunit; rRNA binding; structural constituent of ribosome; translation; tRNA binding